Organism: Drosophila melanogaster
Source: DroID transcription factor to gene interactions (part 2 of 2)

Targets from modENCODE-24-JAN-11, continued:
Edem1, Edg84A, EDTP, eEF1alpha2, eEF1beta, eEF1delta, eEF1gamma, eEF2, eff, Egfr, egg, egh, egl, Eglp1, Eglp2, Eglp3, Eglp4, Egm, egr, Eh, Ehbp1, eIF1, eIF1A, eIF2A, eIF2alpha,
eIF2Bbeta, eIF2Bdelta, eIF2Bepsilon, eIF2beta, eIF3a, eIF3c, eIF3d1, eIF3e, eIF3f1, eIF3g1, eIF3j, eIF3k, eIF3l, eIF3m, eIF4A, eIF4E1, eIF4E3, eIF4E6, eIF4E7, eIF4G2, eIF4H1, eIF5B, eIF6, Eip63E, elm,
EloA, EloB, Elp1, Elp2, Elp3, Elp4, Elp5, Elys, ema, emb, EMC1, EMC10, EMC2A, EMC2B, EMC4, EMC5, EMC6, emei, EMRE, ems, en, ena, enc, EndoA, EndoB,
EndoG, EndoGI, endos, EndoU, ENGase, Eno, enok, Enoph, ens, Ent1, Ent2, Eo, Eogt, Epp, epsilonCOP, Ercc1, eRF1, eRF3, erm, Ero1L, ERp44, ERp60, ERR, esc, esn,
Esyt2, et, etaTry, ETHR, Etl1, Ets97D, Evi5, ewg, ex, Exn, Exo70, Exo84, exu, ey, eya, eyg, f, Faa, fab1, fabp, Fadd, Faf2, fal, FAM21, Fam92,
Fancd2, Fancm, fand, Fas2, FASN1, Fatp1, Fatp3, fax, FBgn0000054, FBgn0000409, FBgn0000556, FBgn0002607, FBgn0003732, FBgn0003887, FBgn0004009, FBgn0005630, FBgn0011241, FBgn0011571, FBgn0013984, FBgn0014002, FBgn0015324, FBgn0015393, FBgn0016700, FBgn0019886, FBgn0021818,
FBgn0022246, FBgn0022772, FBgn0024977, FBgn0026370, FBgn0026753, FBgn0027885, FBgn0028336, FBgn0028665, FBgn0028974, FBgn0029082, FBgn0030170, FBgn0030294, FBgn0030591, FBgn0030737, FBgn0031781, FBgn0031821, FBgn0031842, FBgn0031912, FBgn0032276, FBgn0032340, FBgn0032361, FBgn0032679, FBgn0032906, FBgn0032915, FBgn0033059,
FBgn0033342, FBgn0033356, FBgn0033359, FBgn0033465, FBgn0033466, FBgn0034967, FBgn0035195, FBgn0035411, FBgn0035416, FBgn0035707, FBgn0036125, FBgn0036169, FBgn0036546, FBgn0036615, FBgn0036998, FBgn0036999, FBgn0037010, FBgn0037636, FBgn0037726, FBgn0038035, FBgn0038220, FBgn0038421, FBgn0039177, FBgn0039450, FBgn0040237,
FBgn0041161, FBgn0044510, FBgn0050007, FBgn0050118, FBgn0050456, FBgn0051235, FBgn0051713, FBgn0052226, FBgn0052500, FBgn0053092, FBgn0053123, FBgn0053199, FBgn0083984, FBgn0086899, FBgn0259147, FBgn0259234, FBgn0259700, FBgn0259704, FBgn0259705, FBgn0259822, FBgn0259917, FBgn0259979, FBgn0260388, FBgn0260441, FBgn0261014,
FBgn0261241, FBgn0261353, FBgn0261381, FBgn0261548, FBgn0261593, FBgn0261606, FBgn0261613, FBgn0262511, FBgn0262720, FBgn0262735, FBgn0262742, FBgn0263131, FBgn0265434, FBgn0266375, FBgn0266421, FBgn0267727, FBgn0267912, fbl, Fbl6, Fbxl4, FBXO11, Fbxo42, Fcp1, Fcp3C, fd96Cb,
Fdh, fdl, FeCH, Fem-1, feo, FER, Fer1HCH, Fer2LCH, Fer3, fh, Fib, Fibp, fidipidine, Fign, Fim, fipi, Fis1, Fit1, Fit2, fiz, fj, Fkbp12, Fkbp39, Fkbp59, fl(2)d,
flfl, fliI, Flo1, Flo2, flr, flw, Fmo-1, Fmo-2, Fmr1, fne, Fntb, foi, fon, for, form3, FoxK, Fpgs1, Fpps, fra, frac, fray, frc, FRG1, frj, Frl,
frtz, fry, Fs, fs(1)h, fs(1)K10, fs(1)M3, fs(1)N, fs(1)Yb, Fs(2)Ket, fs(2)ltoPP43, fsd, Fsn, ftz, FucT6, FucTA, Fur1, fusl, fwd, fwe, fy, fz, fz2, fz3, fz4, fzr,
fzr2, fzy, g, G9a, Gabat, Gale, galectin, Galk, galla-1, galla-2, Galphai, Galphao, Galphaq, Galphas, gammaCOP, gammaSnap2, gammaTub37C, GAPcenA, Gapdh1, GAPsec, Gapvd1, garz, Gas41, GATAd, GatB,
gbb, Gbeta13F, Gbeta76C, Gbp1, Gbp2, Gbs-70E, GC1, GCC185, gce, gcl, Gclc, gcm2, Gcn5, GCS1, GCS2alpha, GCS2beta, gd, Gdap2, Gdh, Gdi, gdl, gdl-ORF39, gek, gem, Gem3,
geminin, Gen, Gfat2, gfzf, Gga, Ggamma1, ghi, gig, GILT2, Gint3, Gip, gish, Git, Gk2, gkt, GLaz, GlcAT-S, GlcT, Gle1, glec, Glg1, GlnRS, glo, Glo1, glob1,
glob2, GLS, glu, GluProRS, Glyat, Glyp, GlyRS, Glys, GM130, Gmap, Gmppa, GNBP3, Gnf1, Gnptab, gnu, gny, goe, gogo, gol, Golgin104, Golgin245, Golgin97, Gorab, Gos28, Got1,
Got2, Gp150, Gp210, Gp93, Gpat4, Gpdh1, GPHR, Gpo1, gpp, Gprk1, Gprk2, gprs, Gr21a, Gr36a, Gr36b, Gr59c, Gr59d, Gr5a, Gr61a, Gr89a, Gr97a, Gr98c, Gr98d, Gr9a, Graf,
GramD1B, Grasp65, grau, grh, Grip71, Grip84, Grip91, grn, gro, grp, Grp170, grsm, Grx1, Gs1, gsb, gsb-n, Gss1, Gss2, GstD1, GstD11, GstE1, GstE10, GstE11, GstE12, GstE2,
GstE3, GstO1, GstO3, GstS1, GstT4, gt, Gtpx, gudu, Gug, gukh, gus, gw, gwl, GXIVsPLA2, Gyc76C, Gycalpha99B, Gycbeta100B, Gyf, H, H15, H2.0, Hacd1, Hacd2, Hacl, Had2,
Hakai, ham, hang, Hap40, Hat1, hay, HBS1, Hcf, Hcs, hd, HDAC1, HDAC3, HDAC6, hdm, HEATR2, hebe, heca, Hecw, heix, Hel25E, Hem, HemK1, hep, heph, her,
HERC2, Herc4, Herp, Hers, Hex-A, Hexo2, Hey, Hez, hfp, Hgsnat, HGTX, Hibch, HINT1, Hip14, HipHop, Hipk, HIPP1, Hira, His2A:CG31618, His2A:CG33814, His2A:CG33817, His2A:CG33820, His2A:CG33823, His2A:CG33826, His2A:CG33829,
His2A:CG33832, His2A:CG33835, His2A:CG33838, His2A:CG33841, His2A:CG33844, His2A:CG33847, His2A:CG33850, His2A:CG33853, His2A:CG33859, His2A:CG33862, His2A:CG33865, His2Av, His2B:CG17949, His2B:CG33868, His2B:CG33870, His2B:CG33872, His2B:CG33876, His2B:CG33878, His2B:CG33880, His2B:CG33882, His2B:CG33884, His2B:CG33886, His2B:CG33888, His2B:CG33890, His2B:CG33892,
His2B:CG33894, His2B:CG33896, His2B:CG33898, His2B:CG33900, His2B:CG33902, His2B:CG33908, His3.3A, His3.3B, His4r, HisCl1, HisRS, HisT, hiw, hlk, Hmbs, Hmgcr, HmgD, Hmgs, HmgZ, Hml, Hmr, Hmt4-20, Hmu, Hn, Hnf4,
hng1, hng2, HnRNP-K, Ho, hob, homer, hop, Hou, how, HP1b, HP1c, HP1D3csd, HP5, HP6, Hph, hpo, hppy, Hpr1, hpRNA:CR32207, HPS4, Hr39, Hr78, Hr96, Hrb27C, Hrb87F,
Hrb98DE, hrg, hrm, Hrs, hry, Hs2st, Hs3st-A, Hs6st, Hsc20, Hsc70-3, Hsc70-4, Hsc70-5, Hsdl2, Hsp110, Hsp60A, Hsp70Ba, Hsp70Bb, Hsp70Bbb, Hsp70Bc, Hsp83, HSPC300, hth, htk, HtrA2, hts,
htt, hubl, Hus1-like, Hyccin, hyd, Hydr1, Hydr2, Hyls1, hyx, hzg, I-2, Ibf1, Ibf2, ICA69, Ice1, icln, Icmt, ics, ida, idc, Ide, Idgf3, Idgf6, Idh, Idh3a,
Idh3b, Idi, if, ifc, Ifrd1, IFT52, IFT57, ihog, IKKbeta, IKKepsilon, IleRS, Ilk, Ilp5, Ilp6, Ilp8, IM18, ImpE3, inaE, inc, Incenp, indra, Indy, Ing3, Ino80, Inos,
IntS1, IntS10, IntS11, IntS12, IntS2, IntS6, IntS8, inv, Invadolysin, Inx2, Inx3, Inx5, Inx6, IP3K1, Ip6k, IPIP, Ipk1, Ipk2, iPLA2-VIA, Ipp, Ir10a, Ir40a, Ir56c, Ir56d, Ir60b,
Ir75d, Ir76b, Ir7b, Ir7e, Irc, Ire1, Irk1, Irk3, Irp-1B, IRSp53, Iru, Isha, Ist1, Iswi, ItgaPS5, Itgbn, ITP, Itpr, ix, Jabba, jagn, jar, Jarid2, Jasper, jb,
jdp, jet, Jhbp1, Jhbp10, Jhbp11, Jhbp16, Jhbp4, Jhbp6, JhI-26, Jig, jigr1, JIL-1, jing, JMJD4, JMJD5, JMJD6, JMJD7, Jon25Bi, Jon25Biii, Jon65Ai, Jon74E, Josd, jp, Jra, JTBR,
jub, jumu, Jupiter, jvl, Kal1, Kank, Kap-alpha1, Kap-alpha3, Kap3, kappaB-Ras, Karl, Karybeta3, Kat60, kat80, kay, kcc, Kcmf1, KdelR, Kdm2, Kdm3, Kdm4B, Kdm5, kdn, Keap1, Kebab,
kek2, kel, ken, kermit, Khc, Khc-73, kibra, Kif3C, kin17, kis, klar, Klc, Klf15, klg, KLHL18, Klp10A, Klp31E, Klp3A, Klp59C, Klp59D, Klp64D, Klp67A, Klp98A, knk, ko,
koi, Kots, Kpc1, Kpc2, Kr-h1, Kr-h2, kra, kraken, kri, krimp, KrT95D, krz, ksh, kst, Ktch, ktub, Ku80, kud, kuk, kune, kuz, Kyat, kz, l(1)10Bb, l(1)G0004,
l(1)G0020, l(1)G0196, l(1)G0289, l(1)G0320, l(1)G0469, l(1)sc, l(2)05714, l(2)09851, l(2)34Fd, l(2)dtl, l(2)efl, l(2)gl, l(2)k01209, l(2)k05819, l(2)k09022, l(2)k10201, l(2)k14505, l(2)SH0834, l(3)04053, l(3)05822, l(3)07882, l(3)72Dn, l(3)73Ah, l(3)76BDm, l(3)87Df,
l(3)L1231, l(3)mbt, l(3)neo43, l(3)psg2, L2HGDH, La, lab, Lac, lace, Lam, Lamp1, Lamtor2, LanA, LanB1, LanB2, Lap1, Lapsyn, lark, larp, Larp4B, Larp7, Lasp, lawc, lbe, lbl,
lbm, LBR, Lcch3, Lcp9, Ldh, lds, lectin-22C, lectin-24Db, lectin-28C, lectin-37Da, Lectin-galC1, Lerp, LeuRS-m, lft, Lhr, lic, lig, lili, lilli, Lim1, Lime, lin, lin-28, lin-52, Lint-1,
Lint-O, Liprin-alpha, Liprin-beta, Liprin-gamma, Lipt2, Lis-1, Lk, Lk6, Lkb1, LManII, Lmpt, lncRNA:CR13130, lncRNA:CR30055, lncRNA:CR31781, lncRNA:CR32027, lncRNA:CR32368, lncRNA:CR32690, lncRNA:CR42862, Lnk, Lnpk, lobo, loco, loj, lok, lolal,
lost, LPCAT, Lpin, Lpt, lqf, lqfR, Lrch, Lrpprc2, Lrr47, Lrrk, Lsd-1, Lsm10, Lsm11, Lsm12a, LSm3, LSm7, Lsp2, lt, Ltn1, LTV1, lute, lva, lwr, LysB, LysRS,
lz, Lztr1, m-cup, M6, maca, mAChR-A, mAcon1, Mad, Mad1, mad2, Madm, Magi, MagR, magu, mahe, mahj, Mal-A6, mam, MAN1, Manf, Map205, Map60, MAPk-Ak2, Mapmodulin, Marc,
Marcal1, Marf, mars, mask, Mat1, Mat89Ba, mats, Mau2, mbc, MBD-like, MBD-R2, mbf1, mbl, Mbs, mbt, Mccc1, Mcm2, Mcm5, Mcm7, Mco4, MCPH1, Mcr, Mct1, Mctp, MCTS1,
MCU, Mdh1, Mdh2, mdlc, mdu, mdy, me31B, Med, MED1, MED10, MED11, MED14, MED15, MED16, MED19, MED22, MED25, MED27, MED28, MED30, MED31, MED4, MED6, MED8, Mef2,
mEFG1, mEFTs, mEFTu1, Megf8, mei-217, mei-218, mei-38, mei-9, mei-P22, mei-P26, mei-S332, mei-W68, Meics, meigo, Mekk1, melt, Meltrin, Membrin, Men, Men-b, MEP-1, Mer, Mes2, MESK2, meso18E,
MESR4, MESR6, Mettl2, Mettl3, mew, Mfap1, Mfe2, mfr, mfrn, MFS10, MFS14, MFS16, MFS3, Mgat1, Mgat2, Mgat4a, mge, Mgtor, mh, mi, Mi-2, mia, mib1, Mic26-27, Mical,
MICU3, mid, Mid1, mIF2, mim, mip120, mip130, mip40, Mipp2, Miro, Mis12, Mitofilin, mkg-p, Mkk4, Mkrn1, Mks1, Mlc-c, mld, mldr, Mlh1, mlt, Mmp2, Mms19, mms4, mmy,
mnb, mnd, MnM, Mnn1, Mnr, Mob4, Moca-cyp, mod, mod(mdg4), modSP, Moe, moi, Mondo, mop, mor, mora, Mov10, Mp, Mpc1, Mpcp2, Mpp6, Mppe, Mps1, mRF1, MRG15,
MrgBP, mri, mrj, Mrm2, mrn, mRNA-cap, MRP, Mrp4, mRpL1, mRpL10, mRpL11, mRpL13, mRpL14, mRpL16, mRpL17, mRpL18, mRpL2, mRpL20, mRpL22, mRpL27, mRpL28, mRpL3, mRpL32, mRpL33, mRpL34,
mRpL35, mRpL39, mRpL4, mRpL40, mRpL43, mRpL47, mRpL50, mRpL53, mRpL54, mRpL55, mRpL9, mRpS10, mRpS11, mRpS14, mRpS16, mRpS17, mRpS18A, mRpS18B, mRpS18C, mRpS21, mRpS22, mRpS23, mRpS25, mRpS26, mRpS29,
mRpS30, mRpS31, mRpS6, mRpS7, mrt, Mrtf, ms(3)K81, msb1l, MSBP, Msh6, msi, msk, msl-1, msn, Msp300, msps, MsR1, mst, Mst36Fa, Mst84Da, Mst84Db, Mst98Ca, MTA1-like, Mtap, mtd,
MTF-1, mtgo, mth, Mthfs, mthl1, mthl14, mthl2, mthl8, mthl9, Mtl, MtnA, mTor, Mtp, Mtpalpha, MTPAP, Mtpbeta, Mtr3, mts, mtsh, mtSSB, mTTF, mu2, mub, mud, Mur11Da,
Mur82C, mus201, mus301, mus304, mus81, muskelin, Muted, Mvb12, Mvd, Mvk, Mvl, mwh, mxc, mxt, Myb, Mybbp1A, Myd88, myo, Myo31DF, Myo61F, MYPT-75D, mys, N, Naa15-16, Naa30A,
Naa35, Naa40, Naa60, Naa80, Naam, Nab2, Nacalpha, nAChRalpha6, nAChRalpha7, nAChRbeta3, Nadk1a, Nadk2, Nadsyn, nahoda, Nak, nan, nanos, NANS, Nap1, Naprt, Nasp, NAT1, Naus, Naxd, Naxe,
Nazo, Nbr, Ncc69, ncd, nclb, ncm, Ncoa6, Nct, ND-13A, ND-13B, ND-15, ND-18, ND-20, ND-30, ND-39, ND-42, ND-49, ND-51, ND-75, ND-ACP, ND-ASHI, ND-B12, ND-B14.5A, ND-B14.5B, ND-B14.7,
ND-B15, ND-B17, ND-B17.2, ND-B18, ND-B8, ND-MNLL, ND-MWFE, ND-SGDH, Ndae1, Ndc1, Ndc80, Ndf, NdufV3, neb, Neb-cGP, nebu, Nedd4, Nedd8, nej, Nelf-A, Nelf-E, Nemp, nemy, Neos, Nep1,
Nepl12, Nepl13, Nepl16, Nepl17, Nepl19, Nepl20, Nepl4, Nepl8, nero, nes, nesd, net, NetA, neur, Nf-YA, Nf-YB, Nf-YC, Nf1, NFAT, Nhe1, Nhe2, Nhe3, NHP2, NijB, Nin,
NiPp1, Nipped-B, Nipsnap, NitFhit, nito, NKAIN, NLaz, Nle, Nlg3, Nlp, nmd, Nmd3, Nmda1, nmdyn-D6, Nmnat, nmo, Nmt, Nnf1a, Nnf1b, Nnk, NO66, Noa36, noc, Noc2, nocte,
nod, noi, nolo, Non1, Non2, nonA-l, nonC, Nop10, Nop17l, nop5, Nop56, Nop60B, nopo, Nopp140, norpA, not, Not1, Not10, Not11, Not3, NP15.6, Npc1a, Npc2b, Npc2g, Nph,
Nplp4, Nprl3, Nrd1, Nrg, nrv1, nrv2, nrv3, Nrx-IV, Ns1, Ns2, Ns3, NSD, Nse1, Nsf2, nsl1, nSMase, nst, Nsun2, nSyb, Nt5a, Nt5b, Nt5c, Ntan1, ntc, Ntf-2,
Ntf-2r, Nthl1, Ntmt, NTPase, NtR, Nuak, nub, Nubp2, Nubpl, NUCB1, nudC, nudE, nuf, Nuf2, Nufip, nullo, Nulp1, numb, Nup107, Nup153, Nup154, Nup188, Nup205, Nup214, Nup35,
Nup358, Nup37, Nup43, Nup44A, Nup50, Nup54, Nup58, Nup62, Nup93-1, Nup93-2, Nup98-96, Nurf-38, nxf2, nxf4, Nxt1, O-fut2, oaf, Oat, Oatp30B, obe, Obp28a, Obp47b, Obp56b, Obp73a, Obp99b,
Obp99d, obst-A, obst-B, oc, ocm, ocn, Ocrl, Oda, Odj, OdsH, Oga, Ogdh, Ogg1, ogre, Oli, ome, onecut, opa, Opa1, Opbp, opm, Or33c, Or49b, Or59a, Or63a,
Or67b, Or67c, Or67d, Or71a, Or94a, Or98a, Orai, orb, Orc2, Orc3, Orc4, Orc5, Orcokinin, Orp8, ort, Os-C, osa, Oseg1, Oseg2, Oseg5, osi, Osi13, Osi8, osp, OstDelta,
osy, Ote, otk, OtopLa, OtopLc, otp, otu, out, ova, ovo, ox, OXA1L, oys, p, p115, p120ctn, p23, p24-1, p24-2, P32, p38a, p38b, p47, p53, P58IPK,
P5CDh1, P5cr-2, pAbp, Pabp2, pad, Paf-AHalpha, Paip2, Pak, Pak3, Pal2, pall, pan, PAN2, PAN3, Panx, papi, PAPLA1, Papss, Papst2, par-1, par-6, Parg, park, pasha, pasi2,
Past1, Pat1, path, Patj, Patr-1, Patronin, pav, Pax, pbl, Pbp49, Pbp95, Pc, Pcd, Pcf11, pch2, PCID2, Pcif1, pck, pcm, PCNA, PCNA2, pcs, pcx, Pcyt1, PDCD-5,
Pde11, Pde1c, pdgy, Pdha, Pdk, Pdp, Pdp1, Pdrg1, pds5, Pdss2, Pdxk, PDZ-GEF, pea, Pect, PEK, pelo, pen-2, peng, Pep, per, Peritrophin-A, pes, Pex1, Pex10, Pex11ab,
Pex12, Pex13, Pex14, Pex16, Pex19, Pex3, Pex7, Pez, Pfdn5, Pfdn6, Pfrx, Pgam5, Pgant1, Pgant3, Pgant35A, Pgant4, Pgant5, Pgant6, Pgant7, PGAP1, PGAP2, PGAP5, Pgi, Pgk, Pgls,
Pglym78, Pgm2a, PGRP-LA, PGRP-SA, PGRP-SC1b, PGRP-SC2, PGRP-SD, PGS1, ph-d, ph-p, PH4alphaEFB, PH4alphaNE3, Phae1, Phb2, pHCl-1, PheRS-m, Phf5a, Phf7, PhKgamma, pho, phol, phr6-4, Phs, phtf, phyl,
Pi3K21B, Pi3K68D, Pi3K92E, Pi4KIIalpha, Pi4KIIIalpha, pic, pico, pie, Pif1, PIG-B, PIG-C, PIG-G, PIG-K, PIG-L, PIG-O, PIG-T, PIG-Wa, PIG-Wb, PIG-X, pigeon, pigs, pim, Pink1, Pino, pins,
PIP5K59B, pippin, pira, Pis, Pisd, pit, pita, Pits, Pitslre, piwi, pix, pk, Pk34A, Pka-C1, Pka-C3, Pka-R1, Pka-R2, pkaap, Pkc53E, Pkc98E, PKD, pkm, Pkn, Plc21C, Pldn,
PlexA, PlexB, Pli, pll, Plod, Plp, plu, PMCA, Pmm2, Pms2, Pmvk, png, Pngl, PNKP, PNPase, pnr, pns, pnt, pnut, PNUTS, Poc1, pod1, poe, Pof, PolA1,
PolA2, PolD1, POLDIP2, PolE1, PolE4, PolH, PolI, polo, PolQ, Polr1B, Polr1D, Polr1F, Polr1H, Polr2A, Polr2E, Polr2F, Polr2H, Polr2I, Polr2J, Polr2K, Polr3B, Polr3D, Polr3F, PolrMT, polybromo,
PolZ1, PolZ2, Pomp, Pop1, Pop2, Pop4, porin, POSH, Pp1-87B, Pp1alpha-96A, Pp2A-29B, Pp2B-14D, Pp2C1, Pp4-19C, ppan, Ppcdc, Ppcs, PpD3, Pph13, ppk10, ppk29, ppk5, ppk8, ppl, PPO3,
Ppox, PPP1R15, PPP4R2r, pps, Ppt1, Ppt2, PpV, pr, Prat, PrBP, prd, prd1, prel, prim, Prim1, Prim2, primo-1, primo-2, Prip, PRL-1, Proc-R, prod, promL, Prosalpha1, Prosalpha1R,
Prosalpha2, Prosalpha3, Prosalpha4, Prosalpha5, Prosalpha6, Prosalpha7, Prosap, Prosbeta1, Prosbeta2, Prosbeta3, Prosbeta5, Prosbeta6, Prosbeta7, Prp16, Prp19, Prp3, Prp31, Prp39, Prp40, Prp5, Prp8, Prps, Prtl99C, prtp, Prx2,
Prx4, Prx5, Prx6a, ps, Psa, Psf1, Psf2, Psf3, PsGEF, Psi, psidin, PSMG1, psq, pst, Pstk, ptc, Pten, pths, Ptip, PTP-ER, Ptp10D, Ptp4E, Ptp61F, Ptp69D, Ptp99A,
Ptpa, Ptpmeg, Ptpmeg2, Ptr, Ptth, Ptx1, Pu, puc, puf, pug, pum, puml, Pur-alpha, Pus1, Pus10, put, Pvr, px, Pxt, pyd, pygo, PyK, Pym, pyr, Pyroxd1,
pyx, pzg, QC, QIL1, qin, qkr54B, qkr58E-1, qkr58E-2, qkr58E-3, qless, qm, qsm, Qsox1, qtc, r, r-cup, r-l, r2d2, Rab10, Rab11, Rab14, Rab18, Rab2, Rab21, Rab23,
Rab26, Rab27, Rab3-GAP, Rab30, Rab32, Rab35, Rab39, Rab3GAP1, Rab4, Rab40, Rab5, Rab6, Rab7, Rab8, Rab9, Rabex-5, RabGGTa, RabGGTb, RabX1, Rac1, Rac2, Rack1, Rad1, Rad23, rad50,
Rad60, Raf, RAF2, RagA-B, RagC-D, Rala, RalGPS, Ran, Ranbp16, Ranbp21, RanBP3, Rap1, RapGAP1, raptor, ras, Ras64B, Ras85D, RasGAP1, raskol, Rassf, RASSF8, Rat1, Ravus, raw, rb,
Rb97D, Rbbp5, Rbcn-3A, Rbcn-3B, Rbf, Rbf2, Rbfox1, Rbm13, Rbp1-like, Rbp6, Rbp9, Rbsn-5, Rca1, Rcc1, Rcd-1, Rcd1, Rcd2, Rcd4, Rcd5, rdgA, rdgBbeta, rdgC, rdx, rec, Reck,
RecQ5, Recs1, ReepA, ReepB, Reepl1, ref(2)P, Ref1, REG, Reg-2, Regnase-1, regucalcin, Rel, Remo, rempA, Reph, REPTOR-BP, retinin, retm, Rev1, RfC3, RfC38, RFeSP, Rfx, Rga, Rgk3,
rgr, Rh4, Rh5, Rh6, Rhau, Rheb, rho, rho-4, rho-6, rho-7, Rho1, RhoBTB, RhoGAP16F, RhoGAP1A, RhoGAP54D, RhoGAP68F, RhoGAP71E, RhoGAP92B, RhoGAP93B, RhoGAPp190, RhoGDI, RhoGEF2, RhoGEF3, RhoGEF4, RhoGEF64C,
RhoU, Rhp, rib, Ric, ric8a, Rich, rictor, Rif1, Rift, Rilpl, Rim2, rin, Rint1, RIOK2, Rip11, Ripalpha, Rlb1, Rlip, Rm62, Rme-8, RN-tre, RNASEK, RNaseZ, Rnb, Rnf11,
RNF220, rngo, rnh1, rno, Rnp4F, RnrS, ro, robo1, robo2, Roc2, rod, Roe1, rogdi, roh, Rok, rols, Rop, roq, row, Rox8, RPA1, rpk, RpL10, RpL10Ab, RpL11,
RpL13, RpL13A, RpL14, RpL17, RpL18, RpL18A, RpL21, RpL22, RpL23, RpL23A, RpL24, RpL24-like, RpL26, RpL27, RpL28, RpL29, RpL3, RpL30, RpL32, RpL34a, RpL34b, RpL35, RpL35A, RpL36, RpL36A,
RpL37-1, RpL37-2, RpL37A, RpL38, RpL40, RpL41, RpL6, RpL7, RpL7A, RpL8, RpL9, RpLP0, RpLP0-like, RpLP1, RpLP2, Rpn1, Rpn10, Rpn11, Rpn12, Rpn13, Rpn2, Rpn5, Rpn6, Rpn7, Rpn8,
Rpn9, Rpp14a, Rpp14b, Rpp20, Rpp21, Rpp25, RpS11, RpS13, RpS14a, RpS14b, RpS15, RpS15Aa, RpS15Ab, RpS16, RpS17, RpS18, RpS19a, RpS19b, RpS2, RpS20, RpS21, RpS23, RpS24, RpS25, RpS26,
RpS27, RpS28-like, RpS28a, RpS28b, RpS29, RpS3, RpS30, RpS3A, RpS4, RpS5a, RpS6, RpS7, RpS8, RpS9, Rpt2, Rpt3, Rpt4, Rpt4R, Rpt5, Rpt6, Rpt6R, Rrp4, Rrp40, Rrp42, Rrp45,
Rrp46, Rrp47, Rrp5, Rrp6, Rsbp15, Rsf1, RSG7, Rsph3, Rsph4a, rst, rswl, rt, Rtc1, Rtca, RtcB, Rtel1, Rtf1, RtGEF, Rtnl1, Rtnl2, rtv, Rubicon, rumi, rump, run,
rush, rut, rux, RYa-R, RYBP, S, S6k, S6kII, S6KL, SA1, Saf-B, Saf6, SAK, salm, Sam-S, SamDC, san, Sans, santa-maria, Sap-r, Sap130, Sap30, Sap47, Sar1, Sara,
Sarm, Sas-4, sau, sax, sba, Sbat, Sbds, Sbf, Sbp2, sbr, Sc2, SC35, sca, scaf, scaf6, SCaMC, Scamp, SCAP, SCAR, SCCRO, SCCRO3, SCCRO4, sced, Scgalpha, Scgbeta,
schlank, Scm, scny, ScpX, Scr, scra, scramb1, scramb2, scrib, Scsalpha1, Scsalpha2, ScsbetaA, ScsbetaG, scu, scyl, Sdc, SdhA, Sdhaf3, SdhC, sdt, sea, Sec10, Sec13, Sec16, Sec22,
Sec23, Sec24AB, Sec24CD, Sec3, Sec31, Sec5, Sec61alpha, Sec61beta, Sec61gamma, Sec63, Sec8, SecCl, Secp43, SecS, Seipin, sel, SelG, SelR, SelT, Sem1, Sema1a, Sema1b, Sema2a, Septin1, Septin2,
Septin4, Septin5, SERCA, Serinc, serp, SerRS, sesB, Sesn, Set, Set2, Set8, Setx, sev, SF1, SF2, Sf3a1, Sf3b1, Sf3b2, Sf3b3, Sf3b5, Sf3b6, sfl, Sfmbt, Sfp24Ba, Sfp84E,
Sfxn2, Sgf11, Sgf29, sgg, sgl, sgll, Sgs3, Sgt, Sgt1, Sh, Sh3beta, SH3PX1, shakB, Shark, Shc, shep, shf, shg, shi, Shmt, shn, shop, shot, Shrm, shtd,
shv, SiaT, sicily, Sid, side-VIII, SIFaR, sigmar, Sik3, Sil1, sima, simj, Sin1, Sin3A, sip2, sip3, Sirt1, Sirt2, Sirt4, Sirt7, Sirup, sit, siz, Sk2, skd, SKIP,
Skp2, SkpA, SkpB, SkpC, SkpE, sktl, sky, sl, Slbp, sle, slgA, Slh, sli, slif, Slik, slim, Slip1, SLIRP1, SLIRP2, Slmap, slmb, slmo, SLO2, sloth1, sloth2,
slpr, Slu7, slv, sm, SmB, SMC1, SMC2, SMC3, SMC5, SMC6, SmD1, SmD3, SmE, smg, Smg5, Smg6, smid, Smn, smo, smog, Smox, SMSr, Smurf, Smyd3, Smyd4-3,
Smyd4-4, Smyd5, SmydA-3, SmydA-8, sn, Snap24, snf, SNF4Agamma, sni, sno, Snoo, sNPF, Snrk, snRNP-U1-70K, snRNP-U1-C, SNRPG, snu, Snx27, Snx3, so, sob, Socs16D, Socs36E, Sod1, sofe,
sol, Son, sordd1, sordd2, Sos, sotv, sowah, Sox21b, SoxN, SP, Sp1, SP1029, SP1173, sp3, SP555, spag, SPARC, spas, Spase12, Spase22-23, spaw, Spc105R, Spc25, spd-2, spdi,
SpdS, Spec2, spen, Spf45, spg, Spg7, spi, spin, Spindly, spir, spirit, Sply, Spn, spn-A, spn-B, spn-D, Spn27A, Spn28Da, Spn28Db, Spn42Db, Spn42Dc, Spn55B, Spn75F, Spn77Ba, Spn77Bb,
Spn77Bc, Spn88Eb, SPoCk, spoon, Spp, SppL, Spps, Spred, spri, Sprn, Sps1, Spt, Spt-I, Spt20, spt4, Spt6, Spt7, Spx, spz, spz6, sqd, sqh, Sqor, squ, sr,
sra, Sras, Src42A, Src64B, SREBP, Srg3, srl, Srlp, Srp14, Srp19, Srp54, Srp54k, Srp68, Srp72, Srp9, SrpRbeta, Srrm1, srw, Srx, Sry-delta, ss, Ssadh, Ssb-c31a, Ssdp, Sse,
ssh, Ssl1, ssp, ssp2, ssp3, SsRbeta, Ssrp, sstn, Ssu72, ssx, St1, St4, sta, stac, Stacl, stai, Start1, stas, Stat92E, stau, stc, stck, ste24a, step, stet,
stg, sti, stil, Stim, Sting, Stip1, stj, stl, stmA, Stoml2, strat, Strn-Mlck, Stt3A, Stt3B, stumps, sturkopf, stwl, stx, Su(dx), Su(fu), Su(H), su(Hw), Su(P), su(r), su(sable),
Su(Tpl), Su(var)2-10, Su(var)2-HP2, Su(var)205, Su(var)3-3, Su(var)3-7, su(w[a]), Su(z)12, Su(z)2, sub, subdued, Sumo, sun, superdeath, Sur-8, Surf6, sut1, sut3, SuUR, Suv3, Svip, svp, svr, sw, swa,
swi2, swif, Swip-1, swm, sws, Sws1, Syb, syd, Sym, Syn1, Syn2, Synd, Syngr, Syp, Sys1, Syt1, Syt12, Syt14, Sytalpha, Syx13, Syx16, Syx17, Syx18, Syx1A, Syx6,
Syx7, Syx8, t-Grip91, T48, Tab2, tacc, Tace, Taf1, Taf10, Taf10b, Taf12, Taf13, TAF1B, TAF1C-like, Taf2, Taf3, Taf4, Taf6, Taf7, Taf8, Taf9, Tailor, Tak1, tal-1A, tal-2A,
tal-3A, tal-AA, Taldo, tamo, Tango10, Tango11, Tango14, Tango2, Tango5, Tango6, Tango9, tank, tant, Tao, tapas, Tapdelta, tara, Targ1, Targ2, Targ3, tau, tay, Taz, Tb, Tbc1d15-17,
Tbc1d22, Tbc1d8-9, Tbca, Tbcc, Tbcd, Tbce, TBPH, tbrd-1, Tctp, Tdg, Tdh, Tdrd3, tefu, Teh1, tej, temp, Ten-m, Tep3, term, Tes, tex, TFAM, TfAP-2, Tfb1, Tfb5,
TfIIA-L, TfIIA-S, TfIIB, TfIIEalpha, TfIIS, Tg, Tgi, tgo, Tgs1, Tgt, THADA, tHMG1, thoc5, Thor, Tim10, Tim17b1, Tim8, Tim9a, Tim9b, timeout, tinc, Tip60, Tis11, tko, tkv,
Tm1, TM4SF, TM9SF2, TM9SF3, TM9SF4, Tmem131, Tmem18, TMEM216, Tmem43, Tmep, Tmf, Tmhs, tmod, Tmx3, tna, Tnks, Tnpo, Tob, toc, Toll-6, Toll-7, Tom20, Tom40, Tom7, Tomosyn,
Top1, Top3beta, Topors, Torsin, TotE, TotM, tou, tow, toy, Tpc1, Tpi, Tpl94D, TppII, tpr, Tpr2, Tpst, Tpt, tra, Traf-like, Traf4, tral, TRAM, Trap1, trbd, trbl,
trc, Trc8, Tre1, Treh, trem, Tret1-1, Trf4-1, trh, Trim9, trio, Trissin, Trl, Trm7-32, Trmt112, Trmt6, Trmt61, trn, Trp1, Trpgamma, Trpm, Trpml, TrpRS, trr, Trs23, trx,
Trx2, Trxr1, Try29F, Tsc1, Tsen15, Tsen34, Tsf2, TSG101, Tsp, Tsp26A, Tsp39D, Tsp3A, Tsp42Ed, Tsp42Ee, Tsp42Ef, Tsp47F, Tsp66E, Tsp68C, Tsp86D, Tsp96F, Tspo, tsr, tsu, Ttc19, Ttc7,
tth, TTLL12, TTLL4A, TTLL4B, TTLL5, ttm50, ttv, tty, tub, tud, Tudor-SN, tun, tup, tw, Twdlalpha, twe, tweek, twi, twin, twit, twr, tws, twz, Txl, tyf,
TyrRII, tzn, U2A, U2af38, U3-55K, U4-U6-60K, Uba1, Uba5, Ubc10, Ubc2, Ubc4, Ubc6, Ubc7, Ubc84D, Ubc87F, UbcE2H, UbcE2M, Ube3a, Ube4B, Ubi-p5E, Ubi-p63E, ubl, Ubqn, Ubr1, Ubr3,
Uch, Uch-L5, Uck, udd, Uev1A, Ufd1, Ufl1, Ugalt, UGP, Ugt303B2, Ugt316A1, Ugt36A1, Ugt36F1, Ugt37A3, Ugt37C1, Ulp1, unc, Unc-115a, Unc-115b, unc-119, unc-4, unc-5, Unc-76, Unc50, unc79,
uncNacbeta, unk, upd1, upd2, Upf1, Upf2, Upf3, upSET, UQCR-14, UQCR-6.4, UQCR-C1, UQCR-C2, UQCR-Q, uri, Use1, Usf, ush, usp, Usp1, Usp10, Usp12-46, Usp14, Usp15-31, Usp16-45, Usp2,
Usp20-33, Usp30, Usp39, Usp47, Usp5, Usp7, Utx, uzip, Vago, ValRS, Vamp7, vap, Vap33, vari, Vav, veil, velo, Veneno, ver, vg, Vha100-1, Vha100-2, Vha14-1, Vha16-1, Vha16-5,
Vha55, Vha68-1, Vha68-2, VhaAC39-2, VhaAC45, VhaM9.7-a, VhaM9.7-b, VhaM9.7-c, VhaM9.7-d, VhaPPA1-1, viaf, vib, vig, vig2, vih, vimar, Vinc, vir, vir-1, vkg, vlc, Vlet, vls, Vm32E, Vml,
vnc, Vps11, Vps16B, Vps2, Vps20, Vps24, Vps25, Vps26, Vps28, Vps33B, Vps35, Vps36, Vps37B, Vps39, Vps4, Vps45, Vps52, Vps53, Vps8, vret, vri, Vrp1, vsg, Vsp37A, Vsx1,
Vsx2, Vta1, Vti1a, vvl, w, wac, wal, wap, wapl, wash, WASp, waw, wb, wcd, wcy, wdb, wde, Wdfy2, wdn, wdp, Wdr24, Wdr33, Wdr62, WDR79, Wdr92,
wds, wech, Wee1, wge, wgn, Whamy, whd, wit, wkd, wls, Wnk, Wnt4, woc, wol, wor, wrd, WRNexo, Wsck, wts, wuho, wun2, wus, X11L, X11Lbeta, x16,
Xbp1, Xe7, xit, XNP, Xpac, Xpc, Xport-A, XRCC1, Xrcc2, Xrp1, Xxylt, yata, yellow-d, yem, yip3, yki, Ykt6, YME1L, ymp, Yod1, Ype, Ypel, yps, yrt, Ythdc1,
Ythdf, ytr, z, Z600, ZAP3, Zasp52, Zasp66, Zcchc7, zda, zf30C, zfh1, Zfrp8, Zif, Zip102B, Zip42C.1, Zip42C.2, Zip48C, Zip71B, Zip89B, Zip99C, ZIPIC, Zir, Ziz, Zmynd8, Zn72D,
ZnT35C, ZnT49B, ZnT63C, ZnT77C, zpg, Zpr1, Zw, Zw10, Zwilch, zye, Zyx

Transcription factor: CTCF
